3-benzyl-7-(2-benzoxazolyl)thio-1,2,3-triazolo(4,5-d)pyrimidine
Equus caballus, Comparative Toxicogenomics Database, MeSH C511179

Effects on cell and tissue processes:
- 3-benzyl-7-(2-benzoxazolyl)thio-1,2,3-triazolo(4,5-d)pyrimidine inhibits the reaction [COL1A1 protein results in increased platelet aggregation], in Blood Platelets (PMID 26482867)
